# T-box(Phe) regulon

Organism: Bacillus amyloliquefaciens FZB42
Source: RegPrecise 3
Regulator type: RNA regulatory element
Size: 2 genes in 1 operons
Method: comparative genomics reconstruction; positions are relative to the first gene's start codon

Regulated operons:
Operon pheS-pheT
  Element: TGTAAAAACCGTGAC... at -316 (score 62.4)
  pheS (RBAM_025710): Phenylalanyl-tRNA synthetase alpha chain (EC 6.1.1.20)
  pheT (RBAM_025700): Phenylalanyl-tRNA synthetase beta chain (EC 6.1.1.20)

Biological process: Amino acid metabolism
Effector: Phe-tRNA
Regulator family: RF00230
Regulog: T-box(Phe) - Bacillales
